# 7-Epizingiberene
KEGG compound C20486
Also called: (5R)-2-Methyl-5-[(2R)-6-methylhept-5-en-2-yl]cyclohexa-1,3-diene

Reactions:
  2-cis,6-cis-Farnesyl diphosphate <=> 7-Epizingiberene + Diphosphate (R10284, EC 4.2.3.142)
